A biochemical reaction

Equation:
(9Z)-Octadecenoic acid + Lipid hydroperoxide <=> 9,10-Epoxystearate + Alcohol

Compounds:
* Alcohol (C00069, HOR)
* (9Z)-Octadecenoic acid (C00712, C18H34O2)
* Lipid hydroperoxide (C01025, HO2R)
* 9,10-Epoxystearate (C19418, C18H34O3)

Substrate-product pairs:
* (9Z)-Octadecenoic acid / 9,10-Epoxystearate (RC01711)

Pathways:
* Cutin, suberine and wax biosynthesis (map00073)

Name of this reaction: oleate:lipid-hydroperoxide oxidoreductase (9,10-epoxidising)
KEGG reaction R09462

Enzymes:
* plant seed peroxygenase (EC 1.11.2.3)

Orthologs:
* peroxygenase (PXG, K17991): Arabidopsis AT1G23240, CLO4, AT1G70680, RD20, ATS1, AT5G29560, ATPXG2

Comment:
* plant peroxygenase
